Automatic matches of the figure's words to Homo sapiens gene names (unchecked): FOXP3, CD4, IL6

Caption: Loss of Treg-mediated immune homeostasis and increased risk of psychosisTregs are the “guardians” of immune homeostasis; they control the balance between the innate and adaptive immune systems, regulate neuron-glial interactions and limit inappropriate inflammation. Middle: There are two main populations of Tregs (light-green cells) based on their developmental origin, thymus-derived (tTregs, pink box) and peripherally-induced (pTregs, blue box). tTregs develop from CD4+CD8− T cells (grey cell), while pTregs are generated extrathymically from naïve CD4+T-cells (marsala cells). FoxP3, a Forkhead family transcription factor, is the master regulator of Tregs, critical for their development and suppressive capacity. Tregs may be more prone to FoxP3 destabilisation in psychosis due to polygenic risk variants influencing the cell suppressive capacity directly (pink box) or indirectly via enhanced IL-6 trans-signalling pathway from innate immune cells (light-purple cells, blue box). IL-6 trans-signalling interferes with the generation of newly immunosuppressive pTregs (faint grey arrow with negative sign), generating instead pathogenic effector T (Teff) cells (bold black arrow with a positive sign) (see for mechanism). Thus, both IL-6 and Teffs-produced pro-cytokines contribute to or sustain a polygenic hypofunctional Treg state (black inhibitory signs). Top: Symptoms of psychosis may arise from aberrant hypofunctional Treg-glial dysregulation. Tregs in the meninges and brain lymphatic system influence glial function through various immune signals; hypofunctional Tregs fail to maintain a balanced interaction between microglia and astrocytes, which together fail to prevent or adapt to dysfunctional neural development and neurotransmission. Bottom: Genetic and epigenetic predisposition to a hypofunctional Treg signature releases the gain of function of myeloid and effector T cells generating a low-grade inflammatory state that sustains an impaired Treg capacity. Breakdown of the Treg homeostasis is associated with several comorbidities of psychosis. For more information, see the main text and . (For interpretation of the references to colour in this figure legend, the reader is referred to the Web version of this article.)
Paper: T regulatory cells as a potential therapeutic target in psychosis? Current challenges and future perspectives. Fabiana Corsi-Zuelli, et al. Brain Behav Immun Health. 2021 Nov;17:100330. PMC7611834, F2
Pathway figure: T regulatory cells as a potential therapeutic target in psychosis? Current challenges and future perspectives
